Cardiomyocyte signaling converging on titin
Homo sapiens pathway, WikiPathways WP5344
Classified as: cardiac muscle cell; signaling pathway; Ras superfamily mediated signaling pathway

Involvement of titin in cardiomyocyte signaling pathways and its effect on protein quality control pathways as well as hypertrophic signaling within a cardiomyocyte.

Steps of the pathway (the order is not curated; it follows the arrows of the diagram):
1. NO stimulates GUCY1B1 (dashed line)
2. GPCR:PLCZ1 complex stimulates RAS
3. GPCR:PLCZ1 complex -> Ca²⁺
4. Ca²⁺ stimulates CAMK2A
5. Ca²⁺ stimulates PRKCA
6. CAMK2A stimulates TTN {P}
7. PRKCA stimulates TTN {P}
8. GTP(4 - ) => 3',5'-cyclic GMP (catalysed by GUCY1B1)
9. GTP(4 - ) => 3',5'-cyclic GMP (catalysed by GUCD1)
10. 3',5'-cyclic GMP stimulates PRKG2
11. PRKG2 stimulates TTN {P}
12. ATP => 3',5'-cyclic AMP (catalysed by Adenylyl cyclase)
13. 3',5'-cyclic AMP stimulates (PRKAR1A, PRKACB, PRKACA, PRKACG)
14. (PRKAR1A, PRKACB, PRKACA, PRKACG) stimulates TTN {P}
15. MAPK1 stimulates TTN {P}
16. CSRP3 binds TCAP
17. CSRP3 -> [Hypertrophic signaling] (dashed line)
18. TCAP binds TTN
19. TTN binds FHL2
20. FHL2 -> [Hypertrophic signaling] (dashed line)
21. MDM2 binds TCAP
22. MDM2 -> [Protein quality control] (dashed line)
23. ANKRD23:ANKRD1:MYPN:ANKRD2 complex binds TTN {P}
24. ANKRD23 -> [Hypertrophic signaling] (dashed line)
25. ANKRD2 -> [Hypertrophic signaling] (dashed line)
26. (FHL1, FHL2) binds TTN {P}
27. (FHL1, FHL2) -> [Hypertrophic signaling] (dashed line)
28. Capn1 binds TTN
29. Capn1 -> [Protein quality control] (dashed line)
30. CRYAB binds TTN {P}
31. CRYAB -> [Protein quality control] (dashed line)
32. ANKRD1 -> [Hypertrophic signaling] (dashed line)
33. NBR1 binds TTN
34. SRF:TRIM55:TRIM63 complex modifies TTN
35. TRIM63 -> [Protein quality control] (dashed line)
36. TRIM63 -> [Hypertrophic signaling] (dashed line)
37. TRIM55 -> [Protein quality control] (dashed line)
38. TRIM55 -> [Hypertrophic signaling] (dashed line)

Gene products (37): TTN, NPR1, PRKAR1A, ANKRD23, GUCD1, FHL1, SRF, ANKRD1, GUCY1B1, TCAP, PRKACB, MAPK1, PRKACA, MYPN, PRKCA, RAS, CSRP3, CAMK2A, PRKACG, ANKRD2, PRKG2, TRIM55, NBR1, Capn1, CRYAB, NUP62, TRIM63, FHL2, MDM2, MAP2K1, MAP2K2, RAF1, GPCR, PLCZ1, ADRB2, ADRB1, Adenylyl cyclase

Small molecules: Ca²⁺, GTP(4 - ), NO, 3',5'-cyclic GMP, 3',5'-cyclic AMP, ATP

Linked pathways: Hypertrophic signaling; Protein quality control
Diagram labels: M-band; Titin domains
Literature for components:
- CAMK2A: PMID 24625729
- MAP2K1: PMID 24625729
References:
- Linke WA et al. (2014) Gigantic business: titin properties and function through thick and thin. Circ Res. PMID 24625729
- Linke, WA et al. (2011) The giant protein titin: a regulatory node that integrates myocyte signaling pathways. J Biol Chem. PMID 21257761